# Anfibatide Drug Metabolism (SMP0129685)

Organism: Homo sapiens
Category: Metabolite Pathway / Metabolic

## Compounds and other labels in the diagram
Amino acids; Protein